# GABA-A receptor (Gabra5, Gabrb2, Gabrg2)

Organism: Rattus norvegicus
Source: CORUM
Cell line: Brain
Purification: experimental
Reference: PMID 8557845

Subunits (3):
- Gabra5 (gamma-aminobutyric acid type A receptor subunit alpha 5): Gamma-aminobutyric acid receptor subunit alpha-5
- Gabrb2 (gamma-aminobutyric acid type A receptor subunit beta 2): Gamma-aminobutyric acid receptor subunit beta-2
- Gabrg2 (gamma-aminobutyric acid type A receptor subunit gamma 2): Gamma-aminobutyric acid receptor subunit gamma-2

Functions: GABA-A receptor activity
